ZSCAN26: pathway-derived functional interactions
Reactome functional interaction network. Organism: Homo sapiens.

- ZSCAN26 is acted on by [expression control] SP2.